Trp_leader regulon
Thermosipho africanus TCF52B, RegPrecise 3

Biological process: Tryptophan biosynthesis
Regulator family: RF00513
Regulog: Trp_leader - Thermotogales
Regulator type: RNA regulatory element
Size: 1 genes in 1 operons
Method: comparative genomics reconstruction; positions are relative to the first gene's start codon

Regulated operons:
Operon trpB
  Element: TTTTGCATGGTGGTG... at -131 (score 14.7)
  trpB (THA_1014): Tryptophan synthase beta chain like (EC 4.2.1.20)
